RHEA:17241: alpha-amino-acid esterase

Enzyme classification: EC 3.1.1.43, alpha-amino-acid esterase
Equation: an alpha-amino acid ester + H2O = an alpha-amino acid + an alcohol + H(+)
Left side:
- an alpha-amino acid ester [α-amino acid ester(1+)]: CHEBI:83410; formula C2H4NO2R2, charge 1; SMILES *OC(=O)C(*)[NH3+]
- H2O [water]: CHEBI:15377; formula H2O, charge 0; SMILES O
Right side:
- an alpha-amino acid [α-amino-acid zwitterion]: CHEBI:78608; formula C2H4NO2R, charge 0; SMILES *C([NH3+])C(=O)[O-]
- an alcohol [alcohol]: CHEBI:30879; formula HOR, charge 0; SMILES *O
- H(+) [hydron]: CHEBI:15378; formula H, charge 1; SMILES [H+]
Reaction SMILES (left to right): *OC(=O)C(*)[NH3+].[H]O[H]>>*C([NH3+])C(=O)[O-].*O.[H+]
Status: approved, chemically balanced.
Gene Ontology function: GO:0047658 alpha-amino-acid esterase activity
Cross-references: MetaCyc ALPHA-AMINO-ACID-ESTERASE-RXN; KEGG R04191
Comment: Published in: Kato, K., Kawahara, K., Takahashi, T. and Kakinuma, A. Purification of an alpha-amino acid ester hydrolase from Xanthomonas citri. Agric. Biol. Chem. 44 (1980) 1069–1074. Kato, K., Kawahara, K., Takahashi, T. and Kakinuma, A. Substrate specificity of an alpha-amino acid ester hydrolase from Xanthomonas citri. Agric. Biol. Chem. 44 (1980) 1075–1081.

Literature: PMID:4424889
